beta-hydroxyisovalerylshikonin
Homo sapiens, Comparative Toxicogenomics Database, MeSH C118460

Interactions in context:
- Acetylcysteine inhibits the reaction [beta-hydroxyisovalerylshikonin results in decreased phosphorylation of and results in decreased activity of DUT protein] (PMID 18078828)
- beta-hydroxyisovalerylshikonin results in decreased phosphorylation of and results in decreased activity of DUT protein (PMID 18078828)

Effects on cell and tissue processes:
- beta-hydroxyisovalerylshikonin promotes the reaction [Arsenic Trioxide results in increased apoptotic process], in U937 Cells (PMID 11304686)
